geraniol
Cavia porcellus, Comparative Toxicogenomics Database, MeSH C007836

Effects on cell and tissue processes:
- geraniol inhibits the reaction [3-Pyridinecarboxylic acid, 1,4-dihydro-2,6-dimethyl-5-nitro-4-(2-(trifluoromethyl)phenyl)-, Methyl ester results in increased negative regulation of blood pressure], in Heart Atria (PMID 24862086)
- geraniol inhibits the reaction [Calcium Chloride results in increased negative regulation of blood pressure], in Heart Atria (PMID 24862086)
- geraniol results in increased negative regulation of blood pressure, in Heart Ventricles (PMID 24862086)
- geraniol results in increased negative regulation of cardiac muscle contraction, in Heart Atria (PMID 24862086)
- geraniol results in increased negative regulation of heart rate, in Heart (PMID 24862086)
